3-deoxy-D-manno-octulosonate 8-phosphate phosphatase (kdsC, UniProt P0ABZ4)

Organism: Escherichia coli K-12
EC: 3.1.3.45
Copies in the complex: 4

Reactions catalysed:
3-deoxy-D-manno-octulosonate 8-phosphate 	 + Water => Phosphate + 3-deoxy-D-manno-octulosonate

Function:
Involved in 3-deoxy-manno-octulosonate-8-phosphatase activity. Catalyzes the hydrolysis of KDO 8-P to KDO and inorganic phosphate.